A KEGG ortholog group

Functional classification:
KEGG Orthology (KO) > Brite Hierarchies > Protein families: signaling and cellular processes > Domain-containing proteins not elsewhere classified
Domain-containing proteins not elsewhere classified > Other domain-containing proteins > Sushi domain-containing proteins

Name of this ortholog: sushi domain-containing protein 5
KEGG ortholog K23823
Symbol: SUSD5

Genes in model organisms:
Homo sapiens (human): SUSD5
Mus musculus (house mouse): Susd5
Rattus norvegicus (rat): Susd5
Danio rerio (zebrafish): susd5

References:
Vicent S et al. A novel lung cancer signature mediates metastatic bone colonization by a dual mechanism. Cancer Res 68:2275-85 (2008) PMID:18381434
Fouillade C et al. Transcriptome analysis for Notch3 target genes identifies Grip2 as a novel regulator of myogenic response in the cerebrovasculature. Arterioscler Thromb Vasc Biol 33:76-86 (2013) PMID:23117660
